MNXR183958: reaction in the MetaNetX namespace

Reaction: 7-oxateasterone + Flavin + H2O = Reduced flavin + O2 + teasterone
Not balanced or not checked.

The same reaction in each source database:
- ModelSEED rxn41289: O2 + Teasterone + Reduced flavin = H2O + H+ + Flavin + 7-Oxateasterone
